A KEGG ortholog group

[Pathways]
* Glycosaminoglycan biosynthesis - chondroitin sulfate / dermatan sulfate (map00532)

[Functional classification]
* KEGG Orthology (KO) > Brite Hierarchies > Protein families: metabolism > Glycosyltransferases
* Glycosyltransferases > Unclassified > Sulfotransferases

Name of this ortholog: dermatan/chondrotin sulfate uronyl 2-O-sulfotransferase UST
KEGG ortholog K03193
Symbol: UST
EC: 2.8.2.-

[Genes in model organisms]
* Homo sapiens (human): UST
* Mus musculus (house mouse): Ust
* Rattus norvegicus (rat): Ust
* Danio rerio (zebrafish): 100331876, usta

[References]
* Kobayashi M et al. Molecular cloning and characterization of a human uronyl 2-sulfotransferase that sulfates iduronyl and glucuronyl residues in dermatan/chondroitin sulfate. J Biol Chem 274:10474-80 (1999) doi:10.1074/jbc.274.15.10474
